Molecular pathway for arterial, venous and lymphatic cell fate determination in vertebrate embryo
Specification of arterial, venous, and lymphatic endothelial cells during embryonic development. Tsutomu Kume. Histol Histopathol. ;25(5):637-646. PMC2899674, F1

A model for molecular pathway for arterial, venous and lymphatic cell fate determination in vertebrate embryo. The VEGF-VEGFR2/Nrp1 pathway activates Notch signaling in angioblasts, leading to the specification of arterial cell fate, while crlr controls VEGF expression. Dep1 acts upstream of the VEGF-activated PI3K pathway. Foxc1 and Foxc2 directly regulate Dll4 and Hey2 expression, presumably downstream of VEGF signaling. Sox7/18 and snrk-1 may act upstream of grl (the Hey2 homolog in zebrafish). EphrinB2 is a downstream target of Notch. In venous endothelial progenitors, COUP-TFII suppresses Nrp1 and Notch activation and promotes venous cell fate. A subpopulation of venous endothelial cells subsequently expresses Sox18 and Prox1, thereby inducing lymphatic cell fate. COUP-TFII also contributes to lymphatic gene expression by interacting with Prox1.

Possible Homo sapiens genes, matched automatically to the figure's text: EPHB4, FOXC1, SOX18, SOX7, HEY1, PROX1
